A KEGG ortholog group

Functional classification
  KEGG Orthology (KO) > Not Included in Pathway or Brite > Unclassified: metabolism > Enzymes with EC numbers

Name of this ortholog: gliotoxin/aspirochlorine biosynthesis aminotransferase
KEGG ortholog K22121
Symbol: GLII, ACLI
EC: 2.6.1.-

References
  Gardiner DM and Howlett BJ. Bioinformatic and expression analysis of the putative gliotoxin biosynthetic gene cluster of Aspergillus fumigatus. FEMS Microbiol Lett 248:241-8 (2005) doi:10.1016/j.femsle.2005.05.046
  Scharf DH et al. Epidithiol formation by an unprecedented twin carbon-sulfur lyase in the gliotoxin pathway. Angew Chem Int Ed Engl 51:10064-8 (2012) doi:10.1002/anie.201205041
  Chankhamjon P et al. Biosynthesis of the halogenated mycotoxin aspirochlorine in koji mold involves a cryptic amino acid conversion. Angew Chem Int Ed Engl 53:13409-13 (2014) doi:10.1002/anie.201407624
